A KEGG ortholog group

## Reactions catalysed
D-Glucose 1-phosphate + H2O <=> alpha-D-Glucose + Orthophosphate (R00947)

## Pathways
Glycolysis / Gluconeogenesis (map00010)
Microbial metabolism in diverse environments (map01120)

## Functional classification
Enzymes > 3. Hydrolases > 3.1  Acting on ester bonds > 3.1.3  Phosphoric-monoester hydrolases > 3.1.3.10  this ortholog

This ortholog is glucose-1-phosphatase.
KEGG ortholog K01085
Symbol: agp
EC: 3.1.3.10

## Genes in model organisms
Escherichia coli K-12 MG1655: agp

## Cross-references
GO: 0008877

## References
Pradel E et al. Nucleotide sequence and transcriptional analysis of the Escherichia coli agp gene encoding periplasmic acid glucose-1-phosphatase. J Bacteriol 172:802-7 (1990) PMID:2153660
